Reaction: ATP + Kanamycin B <-> ADP + Kanamycin B 3'-phosphate (SABIO-RK)
MetaNetX Reaction: MNXR130183

Enterococcus faecalis: kanamycin kinase (EC 2.7.1.95), aphA (P0A3Y5). Source: Broad spectrum aminoglycoside phosphotransferase type III from Enterococcus: overexpression, purification, and substrate specificity (PMID 8204627).
  - Kanamycin B + ATP => ADP + Kanamycin B 3'-phosphate; rate law Michaelis-Menten; recombinant; pH 7.5, 37 °C; kcat 3.51 ± 0.19 s^-1, Km(Kanamycin B) 1.94e-05 ± 2.2e-06 M, concentration(ATP) 0.001 M, concentration(unknown compound) 0.035 mg/ml, concentration(Kanamycin B) 0 to 0.0025 M, kcat/Km(Kanamycin B) 1.81e+05 M^-1 s^-1